# Cysteine dioxygenase (gene CDO-1, UniProt Q16857, HMDBP10698)

Organism: Homo sapiens
Type: enzyme
General function: Involved in iron ion binding
Specific function: L-CYSTEINE + O(2) = 3-SULFINOALANINE
Domains: CDO_I (PF05995)

## Associated metabolites
3-Sulfinoalanine; L-Cysteine (PMID 17657274, 16355974, 17135237, 16492780, 17602574)

## Gene Ontology
Function: cysteine dioxygenase activity; oxidoreductase activity, acting on single donors with incorporation of molecular oxygen, incorporation of two atoms of oxygen; oxidoreductase activity, acting on single donors with incorporation of molecular oxygen; transition metal ion binding; catalytic activity; binding; metal ion binding; cation binding; oxidoreductase activity; ion binding; iron ion binding
Process: oxidation reduction; metabolic process; cellular metabolic process; l-cysteine metabolic process; cysteine metabolic process; cellular amino acid and derivative metabolic process; cellular amino acid metabolic process; sulfur amino acid metabolic process